# pxl1

Organism: Schizosaccharomyces pombe
Source: Gene Ontology annotations (PomBase)

Targets (1):
- rho1 (SPAC1F7.04), Rho family GTPase Rho1: target of Rho GDP-dissociation inhibitor activity, experiment, during or as part of mitotic actomyosin contractile ring assembly, PMID 18256290

Regulator gene: SPBC4F6.12, paxillin-like protein Pxl1
